Guanine ribonucleotide degradation, GMP => Urate
KEGG module M00959
Type: Pathway module

Reaction steps:
1) GMP => Guanosine. GMP + H2O <=> Guanosine + Orthophosphate (R01227, EC 3.1.3.5, 3.1.3.-); catalysed by 5'-nucleotidase (K01081), 5'-nucleotidase (nagD, K02566), 5'/3'-nucleotidase (surE, K03787), 2',3'-cyclic-nucleotide 2'-phosphodiesterase / 3'-nucleotidase / 5'-nucleotidase (yfkN, K08693), 5'-nucleotidase / UDP-sugar diphosphatase (ushA, K11751), 5'-nucleotidase (NT5E, CD73, K19970), GMP/IMP 5'-nucleotidase (yrfG, K20881). Genes: human NT5C1B-RDH14, NT5C3B, NT5C2, NT5DC4, NT5C, NT5E, NT5C3A, NT5M, NT5C1A, NT5C1B; Arabidopsis AT1G72880, AT4G14930; E. coli umpH, umpG, ushA, yrfG.
2) Guanosine => Guanine. Guanosine + Orthophosphate <=> Guanine + alpha-D-Ribose 1-phosphate (R02147, EC 2.4.2.1, 2.4.2.15); catalysed by purine-nucleoside phosphorylase (punA, PNP, K03783), purine-nucleoside phosphorylase (deoD, K03784), purine-nucleoside/S-methyl-5'-thioadenosine phosphorylase / adenosine deaminase (LACC1, yfiH, K05810), purine/pyrimidine-nucleoside phosphorylase (ppnP, K09913). Genes: human PNP, LACC1; budding yeast PNP1; E. coli xapA, deoD, yfiH, ppnP.
3) Guanine => Xanthine. Guanine + H2O <=> Xanthine + Ammonia (R01676, EC 3.5.4.3); catalysed by guanine deaminase (guaD, GDA, K01487). Genes: human GDA; budding yeast GUD1; E. coli guaD.
4) Xanthine => Urate. Xanthine + NAD+ + H2O <=> Urate + NADH + H+ (R02103, EC 1.17.1.4); catalysed by xanthine dehydrogenase molybdenum-binding subunit (ygeS, xdhA, K00087), xanthine dehydrogenase/oxidase (XDH, K00106), xanthine dehydrogenase YagR molybdenum-binding subunit (yagR, K11177), xanthine dehydrogenase YagS FAD-binding subunit (yagS, K11178), xanthine dehydrogenase FAD-binding subunit (ygeT, xdhB, K13479), xanthine dehydrogenase iron-sulfur-binding subunit (ygeU, xdhC, K13480), xanthine dehydrogenase small subunit (xdhA, K13481), xanthine dehydrogenase large subunit (xdhB, K13482), xanthine dehydrogenase YagT iron-sulfur-binding subunit (yagT, K13483). Genes: human XDH; Arabidopsis XDH1, XDH2; E. coli xdhA, paoC, paoB, xdhB, xdhC, paoA. Alternatively: Xanthine + H2O + Oxygen <=> Urate + Hydrogen peroxide (R02107, EC 1.17.3.2); catalysed by xanthine dehydrogenase/oxidase (XDH, K00106). Genes: human XDH; Arabidopsis XDH1, XDH2.

Required orthologs, block by block:
1) 5'-nucleotidase (K01081) or 5'-nucleotidase (NT5E, CD73, K19970) or 5'-nucleotidase / UDP-sugar diphosphatase (ushA, K11751) or 5'/3'-nucleotidase (surE, K03787) or 5'-nucleotidase (nagD, K02566) or 2',3'-cyclic-nucleotide 2'-phosphodiesterase / 3'-nucleotidase / 5'-nucleotidase (yfkN, K08693) or GMP/IMP 5'-nucleotidase (yrfG, K20881)
2) purine-nucleoside phosphorylase (punA, PNP, K03783) or purine-nucleoside phosphorylase (deoD, K03784) or purine/pyrimidine-nucleoside phosphorylase (ppnP, K09913) or purine-nucleoside/S-methyl-5'-thioadenosine phosphorylase / adenosine deaminase (LACC1, yfiH, K05810)
3) guanine deaminase (guaD, GDA, K01487)
4) xanthine dehydrogenase/oxidase (XDH, K00106) or [complex of xanthine dehydrogenase molybdenum-binding subunit (ygeS, xdhA, K00087) + xanthine dehydrogenase FAD-binding subunit (ygeT, xdhB, K13479) + xanthine dehydrogenase iron-sulfur-binding subunit (ygeU, xdhC, K13480)] or [complex of xanthine dehydrogenase small subunit (xdhA, K13481) + xanthine dehydrogenase large subunit (xdhB, K13482)] or [complex of xanthine dehydrogenase YagR molybdenum-binding subunit (yagR, K11177) + xanthine dehydrogenase YagS FAD-binding subunit (yagS, K11178) + xanthine dehydrogenase YagT iron-sulfur-binding subunit (yagT, K13483)]

Logical definition:
(K01081,K19970,K11751,K03787,K02566,K08693,K20881) (K03783,K03784,K09913,K05810) K01487 (K00106,(K00087+K13479+K13480),(K13481+K13482),(K11177+K11178+K13483))

Pathways:
* Purine metabolism (map00230)
* Metabolic pathways (map01100)
* Nucleotide metabolism (map01232)
